Operon: yraH
Organism: Escherichia coli K-12 MG1655
Source: RegulonDB 14.5
Location: 3287426-3288010, forward strand
Promoter sequences: the transcription start is the capital letter

Genes in order:
1. yraH (b3142): putative fimbrial protein YraH

Transcription units:
- yraH; repressed by Nac. Weak evidence.
